Organism: Homo sapiens

Ligands in cell-cell communication lists:
TNFSF10 (Tumor necrosis factor ligand superfamily member 10): listed by Baccin 2019 (via LIANA), CellCall (via LIANA), CellChatDB (via LIANA), CellChatDB v2, CellPhoneDB (via LIANA), CellPhoneDB v5, CellTalkDB, Cellinker (via LIANA), ConnectomeDB2025, Guide to Pharmacology (via LIANA), HPMR (via LIANA), ICELLNET (via LIANA), ICELLNET v2, Kirouac 2010 (via LIANA), LIANA consensus, LRdb, NicheNet v1, NicheNet v2, OmniPath ligrecextra, Pavlicev 2017, Qiao 2014, Ramilowski 2015, connectomeDB2020, iTALK; TRAIL signalling; secreted signaling; KEGG: hsa04060; Signaling by Tumor necrosis factor; ligand-receptor; Cytokine: TNF; plasma membrane; secreted ligand; literature supported; stimulation; PMID 11239407, 15766588, 10549288, 9082980, 9325248, 10894161, 20103630, 10894160, 9311998, 9613612, 19427028, 16189514, 15538968, 26457518, 9430226, 9242610, 12628743, 9314565, 14585074
COL2A1 (Collagen alpha-1(II) chain): listed by CellTalkDB, Cellinker (via LIANA), LIANA consensus, LRdb, NicheNet v1, NicheNet v2, OmniPath ligrecextra, Ramilowski 2015, connectomeDB2020, iTALK; secreted ligand; literature supported; predicted; PMID 9811967, 16189514
FGFR4 (Fibroblast growth factor receptor 4): listed by CellPhoneDB (via LIANA), LIANA consensus
BTK (Tyrosine-protein kinase BTK): listed by Cellinker (via LIANA)
FASLG (Tumor necrosis factor ligand superfamily member 6): listed by NicheNet v1; predicted
PIK3CB (Phosphatidylinositol 4,5-bisphosphate 3-kinase catalytic subunit beta isoform): listed by NicheNet v1; predicted
tumor necrosis factor (ligand) superfamily, member 10 (TNFSF10 / TRAIL): listed by Kirouac 2010

Receptor: TNFRSF10A
Protein name: Tumor necrosis factor receptor superfamily member 10A